Curated chemical-gene interactions, Comparative Toxicogenomics Database
Organism: Rattus norvegicus

The compound analog results in decreased activity of protein:
- Cyp1a1 (PMID 15721198)

Compound: Thiohydantoins (MeSH D013867)
